Organism: Homo sapiens

Regulation collected from pathway and interaction resources:
- Transcription factors without a cited paper, each regulates transcription of [this gene product]: STAT1 [HOCOMOCO, KEGG, DoRothEA confidence C]

Intercellular roles and location: intracellular

Target: ZNF283
Identifier: Q8N7M2
Protein name: Zinc finger protein 283